Sphingolipid biosynthetic pathway
Identification of Niemann-Pick C1 disease biomarkers through sphingolipid profiling. Martin Fan, et al. J Lipid Res. 2013 Oct;54(10):2800-2814. PMC3770093, F1

Sphingolipid biosynthetic pathway. Precursors, intermediates, and glycosylated sphingolipids are shown in black. Enzymes involved and synthesis and degradation are labeled in red and blue, respectively. Gal Cer, galactosylceramide; Glu Cer, glucosylceramide; LC, lactosylceramide.

Candidate Homo sapiens genes, from OCR of the figure and alias matching: GAL, GBA2, GBA1
